Organism: Caenorhabditis elegans

Components:
- ntl-3 (UniProt G5EFX8)
- ntl-2.1 (UniProt Q10923)
- ccf-1 (CCR4-NOT transcription complex subunit 7, UniProt Q17345)
- ntl-9 (UniProt Q18224)
- let-711 (CCR4-NOT transcription complex subunit let-711, UniProt Q20937)
- ntl-11 (UniProt Q9NA34)
- ccr-4 (UniProt Q9U1P4)
- ntl-4 (UniProt W6RTE4)

EC: 3.1.13.4
Evidence: biological system reconstruction evidence based on inference from background scientific knowledge used in manual assertion (ECO:0005547)
References: PMID 23843623

Complex: Ccr4-Not complex
Complex Portal accession: CPX-634

Major cellular mRNA deadenylase complex, removing polyA tails that protect transcripts from degradation and promotes translation in the cytoplasm. The complex is linked to various cellular processes including bulk mRNA degradation, miRNA-mediated repression, translational repression during translational initiation, and general transcription regulation, potentially by promoting the resumption of elongation of arrested RNAPII when it encounters transcriptional blocks in vivo. The complex is required for germ cell development in adult hermaphrodites.

Gene Ontology: positive regulation of transcription elongation from RNA polymerase II promoter (GO:0032968); nuclear-transcribed mRNA poly(A) tail shortening (GO:0000289); CCR4-NOT core complex (GO:0030015); poly(A)-specific ribonuclease activity (GO:0004535)